Monobactams
Homo sapiens, Comparative Toxicogenomics Database, MeSH D008997

Monobactams analog binds to protein:
- AVPR1A (PMID 16504276)
